CXCL12: innate immunity interactions
Curated in InnateDB. Organism: Homo sapiens.

- CXCR4 interacts with CXCL12 (physical association). nuclear magnetic resonance, PMID 16725153
- CXCR4 physically interacts with CXCL12 (physical interaction). pull down, PMID 19837984; unspecified method, PMID 15183061
- VCAN interacts with CXCL12 (physical association). solid phase assay, PMID 11083865